Lipid metabolism by the unfolded protein response
Regulation of lipid metabolism by the unfolded protein response. Matthieu Moncan, et al. J Cell Mol Med. 2021 Feb;25(3):1359-1370. PMC7875919, F2

Overview of the major lipid metabolic pathways regulated by the UPR: Kennedy pathway, TG synthesis, lipogenesis, mevalonate pathway, fatty acid elongation and desaturation, fatty acid oxidation, tricarboxylic acid cycle, very low‐density lipoprotein formation and low‐density lipoprotein uptake. Only key nodes are shown. For further details, see the main text. Abbreviations: ACC, Acetyl‐CoA carboxylase; ACACB, Acetyl‐CoA carboxylase 2; ACAT, acyl‐CoA:cholesterol acyltransferase; ACLY, ATP‐citrate lyase; ACS, Acetyl‐CoA synthetase; CoA, coenzyme A; AGPAT, Acylglycerol‐P acyltransferase; CHKA, Choline kinase alpha; CHKB, Choline kinase beta; CHPT, Cholinephosphotransferase; CPT, Carnitine palmitoyltransferase; CTPCT, Phosphocholine cytidylyltransferase; DG, Diacylglycerol; DGAT2, DG acyltransferase; ELOVL4, Elongation of very long chain fatty acids‐4; ER, Endoplasmic reticulum; FATP2, Fatty acid transport protein 2; FFA, Free fatty acid; FAO, Fatty acid oxidation; FAS, Fatty acid synthase; G3P, Glycerol‐3 phosphate; GLUT1, Glucose transporter 1; GPAT, Glycerol‐P acyltransferase; HMGCR, HMG‐CoA reductase; HMGCS, HMG‐CoA synthase; Ins, insulin; IR, insulin receptor; LDL, Low‐density lipoprotein; LDLR, LDL receptor; LPIN, Lipin; LPA, Lysophosphatidic acid; MTTP, Microsomal TG‐transfer protein complex; PA, phosphatidic acid; PAP, Phosphatidic acid phosphohydrolase; PCSK9, Proprotein convertase subtilisin/kexin type 9; PECR, Peroxisomal trans‐2‐enoyl‐CoA reductase; PDI, Protein disulphide isomerase; PPAR, Peroxisome proliferator‐activated receptor; SCD1, Stearoyl‐CoA desaturase‐1; SREBP, Sterol regulatory element‐binding protein; TCA, tricarboxylic acid cycle; TG, Triglycerides; VLCFA, Very long chain fatty acids; VLDL, Very low‐density lipoproteins

Possible Homo sapiens genes, matched automatically to the figure's text: PCSK9, CPT2, LDLR, ELOVL4, PECR, FAS, ACLY, HMGCR, MTTP, TG, INS, DGAT2, LPIN1, CHKA, CHKB, LPA
